# N1-[(S)-3-amino-3-carboxypropyl]agmatine carboxy-lyase
KEGG reaction R13284

## Equation
N1-[(S)-3-amino-3-carboxypropyl]agmatine <=> N1-(3-Aminopropyl)agmatine + CO2

## Compounds
  CO2 (C00011, CO2)
  N1-(3-Aminopropyl)agmatine (C20560, C8H21N5)
  N1-[(S)-3-amino-3-carboxypropyl]agmatine (C22886, C9H21N5O2)

## Pathways
  Arginine and proline metabolism (map00330)
  Metabolic pathways (map01100)
  Biosynthesis of secondary metabolites (map01110)

## Enzymes
  carboxyaminopropylagmatine decarboxylase (EC 4.1.1.127)

## Orthologs
  carboxyaminopropylagmatine decarboxylase (capadc, K27684)
